menaquinol-8 biosynthesis

Source: MetaCyc pathway diagram

Identifier: MENAQUINONESYN-PWY

Processes:
1. demethylmenaquinol-8 + SAM => menaquinol-8 + H+ + SAH
   catalysed by: UbiE
